# NtrC regulon

Organism: Shewanella halifaxensis HAW-EB4
Source: RegPrecise 3
Regulator type: Transcription factor
Regulation mode: activator
Size: 5 genes in 3 operons
Method: comparative genomics reconstruction; positions are relative to the first gene's start codon

Regulated operons:
Operon glnB-amtB
  Site: CGCACTCGAATGGTGCA at -137 (score 4.7)
  glnB (Shal_0888): nitrogen regulatory protein P-II 1
  amtB (Shal_0889): ammonium transporter
Operon ntrB-ntrC
  Sites: TGCACCACTTTGGTGCA at -79 (score 6); TGCACCATAGTGGTGCG at -66 (score 5.8)
  ntrB (Shal_0342): nitrogen regulation protein
  ntrC (Shal_0341): nitrogen regulation protein NR(I)
Operon glnA
  Site: CGCACCAAAATAGTGCG at -180 (score 5.4)
  glnA (Shal_0353): glutamine synthetase, type I

Biological process: Nitrogen assimilation
Effector: Phosphorylated NtrB, signal histidine kinase
Regulator family: Fis
Regulator locus tag: Shal_0341
Regulog: NtrC - Shewanellaceae
